Succinate dehydrogenase

Organism: Arabidopsis thaliana

Subunits
succinate dehydrogenase [ubiquinone] flavoprotein subunit 1 (SDH1-1, UniProt O82663), EC 1.3.5.1. Succinate dehydrogenase [ubiquinone] flavoprotein subunit is a component of complex II in oxidative phosphorylation that transfers electrons from succinate to ubiquinone (coenzyme Q). In Arabidopsis thaliana, it is encoded by two genes (SDH1-1, SDH1-2). It requires FAD as a cofactor.
Succinate dehydrogenase [ubiquinone] iron-sulfur subunit 2, mitochondrial (SDH2-2, UniProt Q8LB02), EC 1.3.5.1. Iron-sulfur protein (IP) subunit of succinate dehydrogenase (SDH) that is involved in complex II of the mitochondrial electron transport chain and is responsible for transferring electrons from succinate to ubiquinone (coenzyme Q)
succinate dehydrogenase subunit 3-1 (SDH3-1, UniProt P0DKI0). Succinate dehydrogenase subunit 3 is a component of complex II of oxidative phosphorylation which anchors the membrane.
Succinate dehydrogenase subunit 3-2, mitochondrial (SDH3-2, UniProt P0DKI1). Membrane-anchoring subunit of succinate dehydrogenase (SDH)
succinate dehydrogenase subunit 4 (SDH4, UniProt Q941A0). Succinate dehydrogenase subunit 4 is a component of complex II of oxidative phosphorylation that anchors the membrane.
succinate dehydrogenase subunit 5 (SDH5, UniProt Q9SX77). Succinate dehydrogenase subunit 5 is a component of complex II of oxidative phosphorylation.
succinate dehydrogenase subunit 6 (SDH6, UniProt Q941A6). Succinate dehydrogenase subunit 6 is a component of complex II of oxidative phosphorylation.
succinate dehydrogenase subunit 8 (SDH8, UniProt Q9SKE0). Succinate dehydrogenase subunit 8 is a component of complex II of oxidative phosphorylation.

Reactions catalysed
Succinic acid + Coenzyme Q10 + FAD <=> Fumaric acid + QH2 + FADH